ComB4 competence protein
KEGG ortholog K12053
Symbol: comB4

## Functional classification
* KEGG Orthology (KO) > Brite Hierarchies > Protein families: signaling and cellular processes > Secretion system
* Secretion system > Type IV secretion system > DNA uptake competence system protein

## Cross-references
* COG: COG3451
* TC: 3.A.7.8.1

## References
* Hofreuter D et al. Topology and membrane interaction of Helicobacter pylori ComB proteins involved in natural transformation competence. Int J Med Microbiol 293:153-65 (2003) doi:10.1078/1438-4221-00258
* Karnholz A et al. Functional and topological characterization of novel components of the comB DNA transformation competence system in Helicobacter pylori. J Bacteriol 188:882-93 (2006) doi:10.1128/JB.188.3.882-893.2006
